MNXR101218: LPS2 20 4 20 4

Reaction: (5Z,8Z,11Z,14Z)-eicosatetraenoate + Monoglycerol 2 (homo sapiens C20:4) cytosol = Dag hs 20 4 20 4 + H2O
Not balanced or not checked.
Compounds:
- (5Z,8Z,11Z,14Z)-eicosatetraenoate (MNXM1107770; chebi:32395), C20H31O2, charge -1, SMILES CCCCC/C=C\C/C=C\C/C=C\C/C=C\CCCC(=O)[O-]
- Monoglycerol 2 (homo sapiens C20:4) cytosol (MNXM148360; biggM:mag_hs_20_4)
- Dag hs 20 4 20 4 (MNXM146141; biggM:dag_hs_20_4_20_4)
- H2O (WATER; mnx:WATER), H2O, charge 0, SMILES [H]O[H]

The same reaction in each source database:
- BiGG LPS2_20_4_20_4 (LPS2 20 4 20 4): H+ + Arachidonic acid + Monoglycerol 2 (homo sapiens C20:4) cytosol = H2O H2O + Dag hs 20 4 20 4[c]
